Ras association domain-containing protein 7/8
KEGG ortholog K09855
Symbol: RASSF7_8

Functional classification
- KEGG Orthology (KO) > Not Included in Pathway or Brite > Unclassified: signaling and cellular processes > Signaling proteins

Genes in model organisms
- Homo sapiens (human): RASSF8, RASSF7
- Mus musculus (house mouse): Rassf7, Rassf8
- Drosophila melanogaster (fruit fly): RASSF8
- Caenorhabditis elegans (nematode): K05B2.2
- Rattus norvegicus (rat): Rassf7, Rassf8
- Danio rerio (zebrafish): rassf8a, rassf7b, rassf8b, rassf7a

References
- Sherwood V et al. The N-terminal RASSF family: a new group of Ras-association-domain-containing proteins, with emerging links to cancer formation. Biochem J 425:303-11 (2010) PMID:20025613
